Enzyme class EC 3.4.25.-: Hydrolases > Acting on peptide bonds (peptidases) > Threonine endopeptidases

Members:

- EC 3.4.25.1: proteasome endopeptidase complex. Cleavage of peptide bonds with very broad specificity
- EC 3.4.25.2: HslU--HslV peptidase. ATP-dependent cleavage of peptide bonds with broad specificity
